Compound: Mepronil
KEGG compound C18548

## Properties
  Formula: C17H19NO2
  Exact mass: 269.1416
  Mol weight: 269.3383

## Classification
  Pesticides > Pesticides > Fungicides > Amide fungicides

## Cross-references
  CAS: 55814-41-0
  PubChem: 124489222
  ChEBI: 81823
  PDB-CCD: MRN[PDBj]
